sodium arsenite (part 59 of 66)
Homo sapiens, Comparative Toxicogenomics Database, MeSH C017947

- Unithiol inhibits the reaction [sodium arsenite results in increased negative regulation of cell population proliferation], in Hep G2 Cells (PMID 25194983)
- [sodium arsenite co-treated with Tretinoin] results in increased negative regulation of cellular metabolic process, in Bone Marrow, Epithelial Cells, Cell Line, Tumor (PMID 39571964)
- sodium arsenite results in increased negative regulation of cellular metabolic process, in Bone Marrow, Epithelial Cells, Cell Line, Tumor (PMID 39571964)
- [sodium arsenite co-treated with Tretinoin] results in increased negative regulation of cellular respiration, in Bone Marrow, Epithelial Cells, Cell Line, Tumor (PMID 39571964)
- sodium arsenite affects negative regulation of DNA binding (PMID 9879984)
- HIF1A protein inhibits the reaction [[Oxygen deficiency co-treated with sodium arsenite] results in increased negative regulation of endothelial tube morphogenesis], in Microvessels, Endothelial Cells, Cell Line, Transformed (PMID 27286880)
- NFE2L2 protein inhibits the reaction [[Oxygen deficiency co-treated with sodium arsenite] results in increased negative regulation of endothelial tube morphogenesis], in Microvessels, Endothelial Cells, Cell Line, Transformed (PMID 27286880)
- [Oxygen deficiency co-treated with sodium arsenite] results in increased negative regulation of endothelial tube morphogenesis, in Microvessels, Endothelial Cells, Cell Line, Transformed (PMID 27286880)
- NEU1 inhibits the reaction [sodium arsenite results in increased negative regulation of exo-alpha-sialidase activity], in HaCaT Cells (PMID 39541927)
- sodium arsenite results in increased negative regulation of exo-alpha-sialidase activity, in HaCaT Cells (PMID 39541927)
- sodium arsenite results in increased negative regulation of fibroblast proliferation, in Skin, Dermis, Fibroblasts (PMID 38396835)
- sodium arsenite results in increased negative regulation of G1 to G0 transition, in Embryo, Mammalian, Embryonic Stem Cells, Brain, Organoids (PMID 38072110)
- sodium arsenite results in increased negative regulation of G2/M transition of mitotic cell cycle, in Keratinocytes, Cell Line (PMID 28595984)
- sodium arsenite results in increased negative regulation of G2/M transition of mitotic cell cycle, in Embryo, Mammalian, Embryonic Stem Cells, Brain, Organoids (PMID 38072110)
- Sirolimus inhibits the reaction [sodium arsenite results in increased negative regulation of glutathione biosynthetic process], in Lung, Bronchi, Epithelial Cells, Cell Line (PMID 38574842)
- sodium arsenite results in increased negative regulation of glutathione biosynthetic process, in Lung, Bronchi, Epithelial Cells, Cell Line (PMID 38574842)
- Ascorbic Acid inhibits the reaction [sodium arsenite results in increased negative regulation of glutathione peroxidase activity], in Bronchi, Epithelial Cells, Cell Line, Transformed (PMID 33388378)
- sodium arsenite affects negative regulation of glutathione peroxidase activity, in Embryonic Structures, Lung, Fibroblasts, Cell Line (PMID 17479414)
- sodium arsenite results in increased negative regulation of glutathione peroxidase activity, in Bronchi, Epithelial Cells, Cell Line, Transformed (PMID 33388378)
- TET2 protein inhibits the reaction [sodium arsenite results in increased negative regulation of glutathione peroxidase activity], in Bronchi, Epithelial Cells, Cell Line, Transformed (PMID 33388378)
- HIPK3 mRNA alternative form promotes the reaction [sodium arsenite results in increased negative regulation of glycogen metabolic process], in Hep G2 Cells (PMID 39771098)
- sodium arsenite results in increased negative regulation of glycogen metabolic process, in Hep G2 Cells (PMID 39771098)
- protocatechualdehyde inhibits the reaction [[sodium arsenite results in decreased pyruvate kinase activity] which results in increased negative regulation of glycolytic process], in Erythrocytes (PMID 29732668)
- [sodium arsenite results in decreased pyruvate kinase activity] which results in increased negative regulation of glycolytic process, in Erythrocytes (PMID 29732668)
- BNIP3 protein promotes the reaction [sodium arsenite results in increased negative regulation of granulosa cell proliferation], in Ovary, Ovarian Follicle, Granulosa Cells, Cell Line, Tumor (PMID 39490100)
- METTL3 protein inhibits the reaction [sodium arsenite results in increased negative regulation of granulosa cell proliferation], in Ovary, Ovarian Follicle, Granulosa Cells, Cell Line, Tumor (PMID 39490100)
- sodium arsenite results in increased negative regulation of granulosa cell proliferation, in Ovary, Ovarian Follicle, Granulosa Cells, Cell Line, Tumor (PMID 39490100)
- S-Adenosylmethionine inhibits the reaction [sodium arsenite results in increased negative regulation of histone H3-K9 dimethylation], in Hep G2 Cells (PMID 39746780)
- sodium arsenite results in increased negative regulation of histone H3-K9 dimethylation, in Hep G2 Cells (PMID 39746780)
- S-Adenosylmethionine inhibits the reaction [sodium arsenite results in increased negative regulation of histone H3-K9 methylation], in Hep G2 Cells (PMID 39746780)
- sodium arsenite results in increased negative regulation of histone H3-K9 methylation, in Hep G2 Cells (PMID 39746780)
- sodium arsenite affects negative regulation of interleukin-2 production, in T-Lymphocytes, Cells, Cultured (PMID 12757736)
- sodium arsenite affects negative regulation of JUN kinase activity, in Embryonic Structures, Neural Stem Cells, Cell Line (PMID 23219847)
- sodium arsenite results in increased negative regulation of lipid biosynthetic process, in Adipose Tissue, Mesenchymal Stem Cells, Cell Line (PMID 37956786)
- sodium arsenite results in increased negative regulation of lipid storage, in Adipose Tissue, Mesenchymal Stem Cells, Cell Line (PMID 37956786)
- [[[Ethidium results in increased negative regulation of mitochondrial DNA replication] which results in increased negative regulation of oxidative phosphorylation] which results in decreased chemical synthesis of Reactive Oxygen Species] inhibits the reaction [sodium arsenite results in increased positive regulation of mitochondrial membrane permeability], in U937 Cells (PMID 28703385)
- [[[Ethidium results in increased negative regulation of mitochondrial DNA replication] which results in increased negative regulation of oxidative phosphorylation] which results in decreased chemical synthesis of Reactive Oxygen Species] inhibits the reaction [sodium arsenite results in increased positive regulation of reactive oxygen species biosynthetic process], in U937 Cells (PMID 28703385)
- [[[Ethidium results in increased negative regulation of mitochondrial DNA replication] which results in increased negative regulation of oxidative phosphorylation] which results in decreased chemical synthesis of Reactive Oxygen Species] inhibits the reaction [sodium arsenite results in increased positive regulation of release of cytochrome c from mitochondria], in U937 Cells (PMID 28703385)
- Acetylcysteine inhibits the reaction [sodium arsenite affects negative regulation of mitochondrial membrane potential], in Kidney Tubules, Proximal, Epithelial Cells, Cell Line (PMID 24961358)
- Ascorbic Acid inhibits the reaction [sodium arsenite results in increased negative regulation of mitochondrial membrane potential], in U937 Cells (PMID 25809564)
- BNIP3 protein promotes the reaction [sodium arsenite results in increased negative regulation of mitochondrial membrane potential], in Ovary, Ovarian Follicle, Granulosa Cells, Cell Line, Tumor (PMID 39490100)
- Cyclosporine inhibits the reaction [sodium arsenite results in increased negative regulation of mitochondrial membrane potential], in U937 Cells (PMID 25809564)
- Dehydroascorbic Acid inhibits the reaction [Ascorbic Acid inhibits the reaction [sodium arsenite results in increased negative regulation of mitochondrial membrane potential]], in U937 Cells (PMID 25809564)
- sodium arsenite affects negative regulation of mitochondrial membrane potential, in Kidney Tubules, Proximal, Epithelial Cells, Cell Line (PMID 24961358)
- sodium arsenite promotes the reaction [[Polystyrenes results in increased abundance of Microplastics] which results in increased negative regulation of mitochondrial membrane potential], in Hep G2 Cells (PMID 38100851)
- sodium arsenite results in increased negative regulation of mitochondrial membrane potential, in U937 Cells (PMID 25809564)
- sodium arsenite results in increased negative regulation of mitochondrial membrane potential, in Bone Marrow, Epithelial Cells, Cell Line, Tumor (PMID 39265400)
- tetramethylpyrazine inhibits the reaction [sodium arsenite affects negative regulation of mitochondrial membrane potential], in Kidney Tubules, Proximal, Epithelial Cells, Cell Line (PMID 24961358)
- sodium arsenite results in increased negative regulation of mitochondrion organization, in A549 Cells (PMID 28241074)
- 2-tert-butylhydroquinone inhibits the reaction [sodium arsenite results in increased negative regulation of mitotic cell cycle], in Epithelial Cells, Cell Line (PMID 26878773)
- Buthionine Sulfoximine promotes the reaction [sodium arsenite affects negative regulation of mitotic cell cycle], in Skin, Cell Line, Tumor (PMID 18328521)
- CAT protein inhibits the reaction [sodium arsenite results in increased negative regulation of mitotic cell cycle], in MCF-7 Cells (PMID 26148435)
- [delphinidin results in increased susceptibility to sodium arsenite] which results in increased negative regulation of mitotic cell cycle, in HL-60 Cells (PMID 30125548)
- pifithrin affects the reaction [sodium arsenite results in increased negative regulation of mitotic cell cycle], in MCF-7 Cells (PMID 26148435)
- sodium arsenite affects negative regulation of mitotic cell cycle, in Skin, Cell Line, Tumor (PMID 18328521)
- sodium arsenite inhibits the reaction [4-(4-((5-(4,5-dimethyl-2-nitrophenyl)-2-furanyl)methylene)-4,5-dihydro-3-methyl-5-oxo-1H-pyrazol-1-yl)benzoic acid results in increased negative regulation of mitotic cell cycle], in Kidney, Cell Line (PMID 26008221)
- sodium arsenite promotes the reaction [tetrandrine results in increased negative regulation of mitotic cell cycle], in Breast, Cell Line, Tumor (PMID 30123091)
- sodium arsenite results in increased negative regulation of mitotic cell cycle, in Fibroblasts, Cell Line (PMID 16614167)
- sodium arsenite results in increased negative regulation of mitotic cell cycle, in MCF-7 Cells (PMID 26148435)
- sodium arsenite results in increased negative regulation of mitotic cell cycle, in Epithelial Cells, Cell Line (PMID 26878773)
- sodium arsenite results in increased negative regulation of mitotic cell cycle, in Breast, Cell Line, Tumor (PMID 30123091)
- tetrandrine promotes the reaction [sodium arsenite results in increased negative regulation of mitotic cell cycle], in Breast, Cell Line, Tumor (PMID 30123091)
- TP53 protein inhibits the reaction [sodium arsenite results in increased negative regulation of mitotic cell cycle], in Fibroblasts, Cell Line (PMID 16614167)
- [sodium arsenite affects ribosome localization] which results in increased negative regulation of mRNA binding, in HEK293 Cells (PMID 27058758)
- protocatechualdehyde inhibits the reaction [[sodium arsenite results in decreased thioredoxin-disulfide reductase activity] which results in increased negative regulation of NAD(P)H oxidase activity], in Erythrocytes (PMID 29732668)
- [sodium arsenite results in decreased thioredoxin-disulfide reductase activity] which results in increased negative regulation of NAD(P)H oxidase activity, in Erythrocytes (PMID 29732668)
- pyrazolanthrone promotes the reaction [sodium arsenite affects negative regulation of neurogenesis], in Embryonic Structures, Neural Stem Cells, Cell Line (PMID 23219847)
- sodium arsenite affects negative regulation of neurogenesis, in Embryonic Structures, Neural Stem Cells, Cell Line (PMID 23219847)
- [sodium arsenite co-treated with 2-(4-morpholinyl)-8-phenyl-4H-1-benzopyran-4-one] affects negative regulation of neurogenesis, in Embryonic Structures, Neural Stem Cells, Cell Line (PMID 23219847)
- [sodium arsenite results in increased activity of MAPK8 protein] which affects negative regulation of neurogenesis, in Embryonic Structures, Neural Stem Cells, Cell Line (PMID 23219847)
- U 0126 inhibits the reaction [sodium arsenite affects negative regulation of neurogenesis], in Embryonic Structures, Neural Stem Cells, Cell Line (PMID 23219847)
- sodium arsenite results in increased negative regulation of neuron projection development, in Induced Pluripotent Stem Cells, Cell Line, Embryoid Bodies (PMID 39842615)
- sodium arsenite affects negative regulation of NF-kappaB transcription factor activity, in Fibroblasts (PMID 12076508)
- sodium arsenite affects negative regulation of NF-kappaB transcription factor activity, in Cell Line, Tumor (PMID 16497974)
- sodium arsenite affects negative regulation of NIK/NF-kappaB signaling, in Cell Line, Tumor (PMID 16497974)
- sodium arsenite affects negative regulation of nuclear-transcribed mRNA catabolic process, nonsense-mediated decay, in HCT116 Cells (PMID 24284797)
- sodium arsenite results in increased negative regulation of organelle assembly, in HeLa Cells, Polyribosomes (PMID 24106086)
- Ascorbic Acid inhibits the reaction [sodium arsenite results in increased negative regulation of oxygen metabolic process], in U937 Cells (PMID 25809564)
- Dehydroascorbic Acid inhibits the reaction [Ascorbic Acid inhibits the reaction [sodium arsenite results in increased negative regulation of oxygen metabolic process]], in U937 Cells (PMID 25809564)
- sodium arsenite results in increased negative regulation of oxygen metabolic process, in U937 Cells (PMID 25809564)
- sodium arsenite affects negative regulation of phosphatidylinositol 3-kinase signaling, in Embryonic Structures, Neural Stem Cells, Cell Line (PMID 23219847)
- benzyloxycarbonylleucyl-leucyl-leucine aldehyde promotes the reaction [sodium arsenite results in increased negative regulation of proteasomal protein catabolic process], in Liver, Hepatocytes, Cell Line (PMID 32301004)
- PSMB5 protein promotes the reaction [sodium arsenite results in increased negative regulation of proteasomal protein catabolic process], in Liver, Hepatocytes, Cell Line (PMID 32301004)
- sodium arsenite promotes the reaction [benzyloxycarbonylleucyl-leucyl-leucine aldehyde results in increased negative regulation of proteasomal protein catabolic process], in Liver, Hepatocytes, Cell Line (PMID 32301004)
- sodium arsenite results in increased negative regulation of proteasomal protein catabolic process, in Liver, Hepatocytes, Cell Line (PMID 32301004)
- sodium arsenite affects negative regulation of protein kinase B signaling, in Embryonic Structures, Neural Stem Cells, Cell Line (PMID 23219847)
- sodium arsenite results in increased negative regulation of protein localization to chromatin (PMID 28535027)
- [sodium arsenite results in increased negative regulation of protein localization to chromatin] which affects the localization of FANCD2 protein (PMID 28535027)
- [sodium arsenite results in increased negative regulation of protein localization to chromatin] which affects the localization of FANCD2 protein modified form (PMID 28535027)
- diethyl maleate inhibits the reaction [sodium arsenite results in increased negative regulation of protein localization to nucleus], in Hep G2 Cells (PMID 30261343)
- diethyl maleate inhibits the reaction [[sodium arsenite results in increased negative regulation of protein localization to nucleus] which affects the localization of FOXO1 protein], in Hep G2 Cells (PMID 30261343)
- sodium arsenite results in increased negative regulation of protein localization to nucleus, in Hep G2 Cells (PMID 30261343)
- [sodium arsenite results in increased negative regulation of protein localization to nucleus] which affects the localization of FOXO1 protein, in Hep G2 Cells (PMID 30261343)
- sodium arsenite results in increased negative regulation of protein localization to plasma membrane, in Neural Stem Cells, Cell Line, Tumor (PMID 29526746)
- [sodium arsenite results in increased negative regulation of protein localization to plasma membrane] which affects the localization of SLC2A3 protein, in Neural Stem Cells, Cell Line, Tumor (PMID 29526746)
- sodium arsenite results in increased negative regulation of protein monoubiquitination, in Fibroblasts, Cell Line, Transformed (PMID 28535027)
- [sodium arsenite results in increased negative regulation of protein monoubiquitination] which results in decreased ubiquitination of FANCD2 protein, in Fibroblasts, Cell Line, Transformed (PMID 28535027)
- [sodium arsenite results in increased ubiquitination of SQSTM1 protein] which results in increased negative regulation of protein oligomerization, in HEK293 Cells (PMID 28359760)
- [[sodium arsenite results in increased ubiquitination of SQSTM1 protein] which results in increased negative regulation of protein oligomerization] inhibits the reaction [SQSTM1 protein modified form binds to SQSTM1 protein modified form], in HEK293 Cells (PMID 28359760)
- MALAT1 mRNA promotes the reaction [sodium arsenite results in increased negative regulation of protein ubiquitination], in Hepatocytes, Cell Line, Transformed (PMID 26735578)
- sodium arsenite results in increased negative regulation of protein ubiquitination, in Hepatocytes, Cell Line, Transformed (PMID 26735578)
- protocatechualdehyde inhibits the reaction [sodium arsenite results in increased negative regulation of P-type sodium:potassium-exchanging transporter activity], in Erythrocytes, Cell Membrane (PMID 29732668)
- sodium arsenite results in increased negative regulation of P-type sodium:potassium-exchanging transporter activity, in Erythrocytes, Cell Membrane (PMID 29732668)
- NOX4 protein inhibits the reaction [sodium arsenite promotes the reaction [Oxygen deficiency results in increased negative regulation of reactive oxygen species biosynthetic process]], in Hep G2 Cells (PMID 27286880)
- sodium arsenite promotes the reaction [Oxygen deficiency results in increased negative regulation of reactive oxygen species biosynthetic process], in Hep G2 Cells (PMID 27286880)
- sodium arsenite affects negative regulation of receptor signaling pathway via JAK-STAT, in Caco-2 Cells (PMID 17224793)
- [sodium arsenite results in decreased activity of ANKRD17 protein] which results in increased negative regulation of RNA binding, in MCF-7 Cells (PMID 30528433)
- [sodium arsenite results in decreased activity of CLU protein] which results in increased negative regulation of RNA binding, in MCF-7 Cells (PMID 30528433)
- [sodium arsenite results in decreased activity of DRG1 protein] which results in increased negative regulation of RNA binding, in MCF-7 Cells (PMID 30528433)
- [sodium arsenite results in decreased activity of GSR protein] which results in increased negative regulation of RNA binding, in MCF-7 Cells (PMID 30528433)
- [sodium arsenite results in decreased activity of MRPL22 protein] which results in increased negative regulation of RNA binding, in MCF-7 Cells (PMID 30528433)
- [sodium arsenite results in decreased activity of PCBP1 protein] which results in increased negative regulation of RNA binding, in MCF-7 Cells (PMID 30528433)
- [sodium arsenite results in decreased activity of RPS14 protein] which results in increased negative regulation of RNA binding, in MCF-7 Cells (PMID 30528433)
- [sodium arsenite results in decreased activity of RPS28 protein] which results in increased negative regulation of RNA binding, in MCF-7 Cells (PMID 30528433)
- [sodium arsenite results in decreased activity of RPS3 protein] which results in increased negative regulation of RNA binding, in MCF-7 Cells (PMID 30528433)
- [sodium arsenite results in decreased activity of SND1 protein] which results in increased negative regulation of RNA binding, in MCF-7 Cells (PMID 30528433)
- [sodium arsenite results in decreased activity of USP10 protein] which results in increased negative regulation of RNA binding, in MCF-7 Cells (PMID 30528433)
- Ascorbic Acid inhibits the reaction [sodium arsenite results in increased negative regulation of superoxide dismutase activity], in Bronchi, Epithelial Cells, Cell Line, Transformed (PMID 33388378)
- sodium arsenite affects negative regulation of superoxide dismutase activity, in Embryonic Structures, Lung, Fibroblasts, Cell Line (PMID 17479414)
- sodium arsenite results in increased negative regulation of superoxide dismutase activity, in Bronchi, Epithelial Cells, Cell Line, Transformed (PMID 33388378)
- sodium arsenite results in increased negative regulation of superoxide dismutase activity, in Liver, Hepatocytes, Cell Line (PMID 32301004)
- sodium arsenite affects negative regulation of telomerase activity, in MCF-7 Cells (PMID 22199297)
- sodium arsenite affects negative regulation of telomerase activity, in Breast, Cell Line, Tumor (PMID 22199297)
- sodium arsenite affects negative regulation of telomerase activity, in Brain, Cell Line, Tumor (PMID 22199297)
- sodium arsenite affects negative regulation of telomerase activity, in Fetus, Lung, Fibroblasts, Cell Line (PMID 22199297)
- sodium arsenite results in increased negative regulation of telomerase activity, in A549 Cells (PMID 30460075)
- sodium arsenite results in increased negative regulation of telomerase activity, in Mammary Glands, Human, Cell Line, Tumor (PMID 30460075)
- sodium arsenite results in increased negative regulation of telomerase activity, in Neuroglia, Cell Line, Tumor (PMID 30460075)
- sodium arsenite results in increased negative regulation of telomere maintenance, in Neuroglia, Cell Line, Tumor (PMID 30460075)
- sodium arsenite results in increased negative regulation of telomere maintenance, in Mammary Glands, Human, Cell Line, Tumor (PMID 30460075)
- sodium arsenite results in increased negative regulation of telomere maintenance, in A549 Cells (PMID 30460075)
- Ascorbic Acid inhibits the reaction [sodium arsenite results in increased negative regulation of transferase activity], in Bronchi, Epithelial Cells, Cell Line, Transformed (PMID 33388378)
- sodium arsenite results in increased negative regulation of transferase activity, in Bronchi, Epithelial Cells, Cell Line, Transformed (PMID 33388378)
- TET1 protein inhibits the reaction [sodium arsenite results in increased negative regulation of transferase activity], in Bronchi, Epithelial Cells, Cell Line, Transformed (PMID 33388378)
- TET2 protein inhibits the reaction [sodium arsenite results in increased negative regulation of transferase activity], in Bronchi, Epithelial Cells, Cell Line, Transformed (PMID 33388378)
- sodium arsenite results in increased negative regulation of translation, in MCF-7 Cells (PMID 30528433)
- DDX3X protein mutant form inhibits the reaction [sodium arsenite results in increased negative regulation of translation in response to stress], in HEK293 Cells (PMID 27058758)
- sodium arsenite results in increased negative regulation of translation in response to stress, in HEK293 Cells (PMID 27058758)
- sodium arsenite results in increased negative regulation of wound healing, in Extravillous Trophoblasts (PMID 37682722)
- sodium arsenite results in increased negative regulation of wound healing, in Skin, Dermis, Fibroblasts (PMID 38396835)
- Acetylcysteine inhibits the reaction [[sodium arsenite results in increased abundance of arsenite] which results in decreased neuron differentiation], in Neural Stem Cells (PMID 31272005)
- Buthionine Sulfoximine promotes the reaction [[sodium arsenite results in increased abundance of arsenite] which results in decreased neuron differentiation], in Neural Stem Cells (PMID 31272005)
- [sodium arsenite results in increased abundance of arsenite] which results in decreased neuron differentiation, in Neural Stem Cells (PMID 31272005)
- sodium arsenite results in decreased neuron projection, in Neural Stem Cells (PMID 38228842)
- 2-(4-morpholinyl)-8-phenyl-4H-1-benzopyran-4-one inhibits the reaction [IGF1 protein inhibits the reaction [sodium arsenite results in decreased neuron projection development]], in Neurons, Cell Line, Tumor (PMID 37853848)
- IGF1 protein inhibits the reaction [sodium arsenite results in decreased neuron projection development], in Neurons, Cell Line, Tumor (PMID 37853848)
- sodium arsenite results in decreased neuron projection development, in Neurons, Cell Line, Tumor (PMID 37853848)
- 2-(4-morpholinyl)-8-phenyl-4H-1-benzopyran-4-one inhibits the reaction [INS protein inhibits the reaction [sodium arsenite results in decreased neuron projection morphogenesis]], in Neural Stem Cells, Cell Line, Tumor (PMID 25982963)
- INS protein inhibits the reaction [sodium arsenite results in decreased neuron projection morphogenesis], in Neural Stem Cells, Cell Line, Tumor (PMID 25982963)
- sodium arsenite results in decreased neuron projection morphogenesis, in Neural Stem Cells, Cell Line, Tumor (PMID 25982963)
- triciribine inhibits the reaction [INS protein inhibits the reaction [sodium arsenite results in decreased neuron projection morphogenesis]], in Neural Stem Cells, Cell Line, Tumor (PMID 25982963)
- [sodium arsenite results in increased abundance of Arsenic] inhibits the reaction [Tetradecanoylphorbol Acetate results in increased neutrophil extracellular trap], in Neutrophils (PMID 33063558)
- sodium arsenite affects nicotinamide metabolic process, in Hep G2 Cells (PMID 38734222)
- [sodium arsenite affects nicotinamide metabolic process] which results in increased abundance of Niacin, in Hep G2 Cells (PMID 38734222)
- dorsomorphin inhibits the reaction [[sodium arsenite affects nitric oxide metabolic process] which results in decreased abundance of Nitric Oxide], in Human Umbilical Vein Endothelial Cells (PMID 38101599)
- [sodium arsenite affects nitric oxide metabolic process] which results in decreased abundance of Nitric Oxide, in Human Umbilical Vein Endothelial Cells (PMID 38101599)
- sodium arsenite affects nucleoside metabolic process, in Hep G2 Cells (PMID 38734222)
- [sodium arsenite affects nucleoside metabolic process] which results in decreased abundance of xanthosine, in Hep G2 Cells (PMID 38734222)
- MIR145 mRNA promotes the reaction [sodium arsenite results in decreased nucleotide-excision repair], in Hepatocytes, Cell Line (PMID 29705342)
- sodium arsenite inhibits the reaction [XPA protein results in increased nucleotide-excision repair], in Keratinocytes, Cells, Cultured (PMID 28552776)
- sodium arsenite results in decreased nucleotide-excision repair, in Lung, Fibroblasts, Cell Line (PMID 28237621)
- sodium arsenite results in decreased nucleotide-excision repair, in Keratinocytes, Cells, Cultured (PMID 28552776)
- sodium arsenite results in decreased nucleotide-excision repair, in Hepatocytes, Cell Line (PMID 29705342)
- Acetylcysteine inhibits the reaction [[sodium arsenite results in increased abundance of arsenite] which results in decreased oligodendrocyte differentiation], in Neural Stem Cells (PMID 31272005)
- Buthionine Sulfoximine promotes the reaction [[sodium arsenite results in increased abundance of arsenite] which results in decreased oligodendrocyte differentiation], in Neural Stem Cells (PMID 31272005)
- [sodium arsenite results in increased abundance of arsenite] which results in decreased oligodendrocyte differentiation, in Neural Stem Cells (PMID 31272005)
- sodium arsenite affects oligosaccharide-lipid intermediate biosynthetic process, in Skin, Cell Line, Tumor (PMID 3667605)
- sodium arsenite affects organophosphate metabolic process, in Hep G2 Cells (PMID 38734222)
- [sodium arsenite affects organophosphate metabolic process] which results in decreased abundance of Diazinon, in Hep G2 Cells (PMID 38734222)
- [sodium arsenite affects organophosphate metabolic process] which results in increased abundance of mecarbam, in Hep G2 Cells (PMID 38734222)
- [sodium arsenite affects organophosphate metabolic process] which results in increased abundance of tri-(2-chloroisopropyl)phosphate, in Hep G2 Cells (PMID 38734222)
- [sodium arsenite results in increased abundance of arsenite] which results in increased paracrine signaling, in Hepatocytes, Cell Line (PMID 31513886)
- [[sodium arsenite results in increased abundance of arsenite] which results in increased paracrine signaling] which results in increased expression of ACTA2 protein, in Hepatocytes, Cell Line (PMID 31513886)
- [[sodium arsenite results in increased abundance of arsenite] which results in increased paracrine signaling] which results in increased expression of COL1A2 protein, in Hepatocytes, Cell Line (PMID 31513886)
- [[sodium arsenite results in increased abundance of arsenite] which results in increased paracrine signaling] which results in increased expression of PCNA protein, in Hepatocytes, Cell Line (PMID 31513886)
- [[sodium arsenite results in increased abundance of arsenite] which results in increased paracrine signaling] which results in increased transport of MALAT1 mRNA, in Hepatocytes, Cell Line (PMID 31513886)
- sodium arsenite affects P-body assembly, in Bone and Bones, Cell Line, Tumor (PMID 31591142)
- [sodium arsenite affects P-body assembly] which binds to AHNAK mRNA, in Bone and Bones, Cell Line, Tumor (PMID 31591142)
- [sodium arsenite affects P-body assembly] which binds to DYNC1H1 mRNA, in Bone and Bones, Cell Line, Tumor (PMID 31591142)
- [sodium arsenite affects P-body assembly] which binds to SPEN mRNA, in Bone and Bones, Cell Line, Tumor (PMID 31591142)
- sodium arsenite inhibits the reaction [IFNG protein results in increased peptide antigen assembly with MHC class II protein complex], in HeLa Cells (PMID 30021835)
